Ortholog: solute carrier family 6 (neurotransmitter transporter, betaine/GABA) member 12
KEGG ortholog K05045
Symbol: SLC6A12, BGT1

Pathways:
- Neuroactive ligand signaling (map04082)
- Synaptic vesicle cycle (map04721)
- GABAergic synapse (map04727)

Functional classification:
- KEGG Orthology (KO) > Brite Hierarchies > Protein families: signaling and cellular processes > Transporters
- Transporters > Solute carrier family (SLC) > SLC6: Sodium- and chloride-dependent neurotransmitter transporter

Genes in model organisms:
- Homo sapiens (human): SLC6A12
- Mus musculus (house mouse): Slc6a12
- Rattus norvegicus (rat): Slc6a12
- Danio rerio (zebrafish): si:ch211-132b12.3, si:ch211-132b12.1, slc6a11a, si:ch211-132b12.6, si:ch211-132b12.2, zgc:158427

Cross-references:
- GO: 0005332
- TC: 2.A.22.3.1

References:
- Rasola A et al. Molecular cloning and functional characterization of a GABA/betaine transporter from human kidney. FEBS Lett 373:229-33 (1995) PMID:7589472
